MNXR137098: TRANS-RXNAVI-26524.ce.brachyexp.GALACTITOL_GALACTITOL

Reaction: PMF (MNXM01) [side 1] + galactitol (MNXM1233) [side 1] = PMF (MNXM01) [side 2] + galactitol (MNXM1233) [side 2]
Mass and charge balanced. Transport between compartments.
Compounds:
- PMF (MNXM01; mnx:PMF), H, charge 1, SMILES [H+]
- galactitol (MNXM1233; chebi:16813), C6H14O6, charge 0, SMILES OC[C@@H](O)[C@H](O)[C@H](O)[C@@H](O)CO

The same reaction in each source database:
- ModelSEED rxn12583 (TRANS-RXNAVI-26524.ce.brachyexp.GALACTITOL_GALACTITOL; Galactitol transport via proton symport): H+ [outside] + Dulcose [outside] = H+ [inside] + Dulcose [inside]
